Text mining of the figure suggests these Homo sapiens genes: CCA1, PRR5, PRR9

Caption: A Model Showing the Contribution of LWD1 in the Arabidopsis Circadian Clock.A positive feedback loop formed by LWD1 and PRR9 according to this study is highlighted in blue. The LWD1/PRR9 loop is also involved in regulating the light input pathway. The reciprocal regulations between LWD1 and oscillators are marked with black lines according to the promoter activity data collected in this study. Solid and dashed lines represent direct binding and indirect regulation, respectively. Positive and negative regulations are marked with arrows and blunt-ended arrows. Gray lines indicate two known negative feedback loops composed of CCA1/LHY, PRR9, and TOC1 reported previously.
Paper: LIGHT-REGULATED WD1 and PSEUDO-RESPONSE REGULATOR9 Form a Positive Feedback Regulatory Loop in the Arabidopsis Circadian Clock. Ying Wang, et al. Plant Cell. 2011 Feb;23(2):486-498. PMC3077782, F9
Pathway figure: A Model Showing the Contribution of LWD1 in the Arabidopsis Circadian Clock.A positive feedback loop formed by LWD1 and PRR9 according to this study is highlighted in blue
